Pathway: LPS lipid A biosynthesis
Organism: Staphylococcus epidermidis

Class: Bacterial outer membrane biogenesis

Member: Bifunctional protein GlmU, gene glmU, UniProt Q937Z1, EC 2.7.7.23, 2.3.1.157
  alpha-D-glucosamine 1-phosphate + acetyl-CoA = N-acetyl-alpha-D-glucosamine 1-phosphate + CoA + H(+) [RHEA:13725]
  N-acetyl-alpha-D-glucosamine 1-phosphate + UTP + H(+) = UDP-N-acetyl-alpha-D-glucosamine + diphosphate [RHEA:13509]
  Cofactors: Mg(2+)
  Location: Cytoplasm
  Evidence for the pathway: by sequence model
